MNXR138010: Acyl-CoA: diacylglycerol acyltransferase (18:0)

Reaction: octadecanoyl-CoA (MNXM1104352) + 1,2-Diacyl-sn-glycerol (1,2-di-(9Z)-octadecenoyl, 18:1(9Z)/18:1(9Z)) (MNXM145565) = CoA (MNXM727276) + Triacylglycerol (18:1(9Z)/18:1(9Z)/18:0) (MNXM730416)
Not balanced or not checked.
Compounds:
- octadecanoyl-CoA (MNXM1104352; chebi:57394), C39H66N7O17P3S, charge -4, SMILES CCCCCCCCCCCCCCCCCC(=O)SCCNC(=O)CCNC(=O)[C@H](O)C(C)(C)COP(=O)([O-])OP(=O)([O-])OC[C@H]1O[C@@H](N2C=NC3=C2N=CN=C3N)[C@H](O)[C@@H]1OP(=O)([O-])[O-]
- 1,2-Diacyl-sn-glycerol (1,2-di-(9Z)-octadecenoyl, 18:1(9Z)/18:1(9Z)) (MNXM145565; biggM:12dgr1819Z1819Z)
- CoA (MNXM727276; chebi:57287), C21H32N7O16P3S, charge -4, SMILES CC(C)(COP(=O)([O-])OP(=O)([O-])OC[C@H]1O[C@@H](N2C=NC3=C2N=CN=C3N)[C@H](O)[C@@H]1OP(=O)([O-])[O-])[C@@H](O)C(=O)NCCC(=O)NCCS
- Triacylglycerol (18:1(9Z)/18:1(9Z)/18:0) (MNXM730416; biggM:tag1819Z1819Z180)

The same reaction in each source database:
- BiGG ACOADAGAT1819Z1819Z180 (Acyl-CoA: diacylglycerol acyltransferase (18:0)): Coenzyme A + Triacylglycerol (18:1(9Z)/18:1(9Z)/18:0) = 1,2-Diacyl-sn-glycerol (1,2-di-(9Z)-octadecenoyl, 18:1(9Z)/18:1(9Z)) + Octadecanoyl-coa
